Organism: Pelobacter propionicus (strain DSM 2379 / NBRC 103807 / OttBd1)

Sub-pathway: D-glycero-alpha-D-manno-heptose 7-phosphate and D-glycero-beta-D-manno-heptose 7-phosphate from sedoheptulose 7-phosphate
Step 1 of 1: Phosphoheptose isomerase, gene gmhA (Ppro_3592), UniProt A1AV13, EC 5.3.1.28
  2 D-sedoheptulose 7-phosphate = D-glycero-alpha-D-manno-heptose 7-phosphate + D-glycero-beta-D-manno-heptose 7-phosphate [RHEA:27489]
  Cofactors: Zn(2+)
  Location: Cytoplasm
  Evidence for the pathway: by sequence model

Pathway: D-glycero-D-manno-heptose 7-phosphate biosynthesis (carbohydrate biosynthesis) in Pelobacter propionicus (strain DSM 2379 / NBRC 103807 / OttBd1).
